Reduction, Plasma 17beta-estradiol concentrations leads to Reduction, the ratio of 17beta-estradiol/11-Keto Testosterone in plasma
Key event relationship 2922, AOP-Wiki
Upstream event: Reduction, Plasma 17beta-estradiol concentrations
Downstream event: Reduction, the ratio of 17beta-estradiol/11-Keto Testosterone in plasma

Part of:
- Androgen receptor agonism leading to reproduction dysfunction （in zebrafish） (AOP 496)